Reaction class: S1a-S2a:*-C5a:C1b-C1b (part 3 of 3)
KEGG reaction class RC00004 (atom-type changes at the reaction centre, the different atoms and the matched atoms)

## Reactions
* 2-Methylpropanoyl-CoA + Malonyl-[acyl-carrier protein] <=> 4-Methyl-3-oxopentanoyl-[acyl-carrier-protein] + CoA + CO2 (R12733)
* (S)-2-Methylbutanoyl-CoA + Malonyl-[acyl-carrier protein] <=> (4S)-4-Methyl-3-oxohexanoyl-[acyl-carrier-protein] + CoA + CO2 (R12734)
* Lauroyl-CoA + Malonyl-[acyl-carrier protein] <=> 3-Oxotetradecanoyl-[acp] + CoA + CO2 (R12735)
* p-Coumaroyl-CoA + 5-Hydroxyanthranilate <=> Avenanthramide A + CoA (R12736)
* Caffeoyl-CoA + 5-Hydroxyanthranilate <=> Avenanthramide C + CoA (R12737)
* (R)-Acetoin + CoA + NAD+ <=> Acetaldehyde + Acetyl-CoA + NADH + H+ (R13177)
* Long-chain acyl-CoA + Malonyl-[acyl-carrier protein] <=> Long-chain 3-oxoacyl-[acyl-carrier protein] + CoA + CO2 (R13257)
* Meromycoloyl-[acp] + Very-long-chain alpha-carboxyacyl-CoA + alpha,alpha-Trehalose <=> Trehalose mycolic-beta-ketoester + CoA + CO2 + Acyl-carrier protein (R13275)
* Sulfoacetaldehyde + NAD+ + CoA <=> Sulfoacetyl-CoA + NADH + H+ (R13565)

## Pathways
* Glycolysis / Gluconeogenesis (rn00010)
* Citrate cycle (TCA cycle) (rn00020)
* Fatty acid degradation (rn00071)
* Valine, leucine and isoleucine degradation (rn00280)
* Lysine degradation (rn00310)
* Pyruvate metabolism (rn00620)
* Propanoate metabolism (rn00640)
* Lipoic acid metabolism (rn00785)
* Metabolic pathways (rn01100)

## Orthologs
* hydroxymethylglutaryl-CoA reductase (NADPH) [EC:1.1.1.34] (K00021)
* hydroxymethylglutaryl-CoA reductase [EC:1.1.1.88] (K00054)
* acetaldehyde dehydrogenase (acetylating) [EC:1.2.1.10] (K00132)
* malonate-semialdehyde dehydrogenase (acetylating) / methylmalonate-semialdehyde dehydrogenase [EC:1.2.1.18 1.2.1.27] (K00140)
* pyruvate dehydrogenase E1 component subunit alpha [EC:1.2.4.1] (K00161)
* pyruvate dehydrogenase E1 component subunit beta [EC:1.2.4.1] (K00162)
* pyruvate dehydrogenase E1 component [EC:1.2.4.1] (K00163)
* 2-oxoglutarate dehydrogenase E1 component [EC:1.2.4.2] (K00164)
* 2-oxoisovalerate dehydrogenase E1 component subunit alpha [EC:1.2.4.4] (K00166)
* 2-oxoisovalerate dehydrogenase E1 component subunit beta [EC:1.2.4.4] (K00167)
* pyruvate ferredoxin oxidoreductase alpha subunit [EC:1.2.7.1] (K00169)
* pyruvate ferredoxin oxidoreductase beta subunit [EC:1.2.7.1] (K00170)
* pyruvate ferredoxin oxidoreductase delta subunit [EC:1.2.7.1] (K00171)
* pyruvate ferredoxin oxidoreductase gamma subunit [EC:1.2.7.1] (K00172)
* 2-oxoglutarate/2-oxoacid ferredoxin oxidoreductase subunit alpha [EC:1.2.7.3 1.2.7.11] (K00174)
* 2-oxoglutarate/2-oxoacid ferredoxin oxidoreductase subunit beta [EC:1.2.7.3 1.2.7.11] (K00175)
* 2-oxoglutarate ferredoxin oxidoreductase subunit delta [EC:1.2.7.3] (K00176)
* 2-oxoglutarate ferredoxin oxidoreductase subunit gamma [EC:1.2.7.3] (K00177)
* O-palmitoleoyl transferase [EC:2.3.1.250] (K00181)
* 2-oxoisovalerate ferredoxin oxidoreductase alpha subunit [EC:1.2.7.7] (K00186)
* 2-oxoisovalerate ferredoxin oxidoreductase beta subunit [EC:1.2.7.7] (K00187)
* 2-oxoisovalerate ferredoxin oxidoreductase delta subunit [EC:1.2.7.7] (K00188)
* 2-oxoisovalerate/pyruvate ferredoxin oxidoreductase gamma subunit [EC:1.2.7.7 1.2.7.1] (K00189)
* acetyl-CoA decarbonylase/synthase, CODH/ACS complex subunit beta [EC:2.3.1.169] (K00193)
* acetyl-CoA decarbonylase/synthase, CODH/ACS complex subunit delta [EC:2.1.1.245] (K00194)
* acetyl-CoA decarbonylase/synthase, CODH/ACS complex subunit gamma [EC:2.1.1.245] (K00197)
* dihydrolipoyl dehydrogenase [EC:1.8.1.4] (K00382)
* amino-acid N-acetyltransferase [EC:2.3.1.1] (K00618)
* amino-acid N-acetyltransferase [EC:2.3.1.1] (K00619)
* glutamate N-acetyltransferase / amino-acid N-acetyltransferase [EC:2.3.1.35 2.3.1.1] (K00620)
* glucosamine-phosphate N-acetyltransferase [EC:2.3.1.4] (K00621)
* arylamine N-acetyltransferase [EC:2.3.1.5] (K00622)
* choline O-acetyltransferase [EC:2.3.1.6] (K00623)
* carnitine O-acetyltransferase [EC:2.3.1.7] (K00624)
* phosphate acetyltransferase [EC:2.3.1.8] (K00625)
* acetyl-CoA C-acetyltransferase [EC:2.3.1.9] (K00626)
* pyruvate dehydrogenase E2 component (dihydrolipoyllysine-residue acetyltransferase) [EC:2.3.1.12] (K00627)
* glycine N-acyltransferase / glycine N-benzoyltransferase [EC:2.3.1.13 2.3.1.71] (K00628)
* glycerol-3-phosphate O-acyltransferase 1/2 [EC:2.3.1.15] (K00629)
* glycerol-3-phosphate O-acyltransferase [EC:2.3.1.15] (K00630)
* glycerol-3-phosphate O-acyltransferase [EC:2.3.1.15] (K00631)
* acetyl-CoA acyltransferase [EC:2.3.1.16] (K00632)
* phosphate butyryltransferase [EC:2.3.1.19] (K00634)
* wax synthase / diacylglycerol O-acyltransferase [EC:2.3.1.75 2.3.1.20] (K00635)
* sterol O-acyltransferase [EC:2.3.1.26] (K00637)
* glycine C-acetyltransferase [EC:2.3.1.29] (K00639)
* serine O-acetyltransferase [EC:2.3.1.30] (K00640)
* homoserine O-acetyltransferase/O-succinyltransferase [EC:2.3.1.31 2.3.1.46] (K00641)
* 5-aminolevulinate synthase [EC:2.3.1.37] (K00643)
* [acyl-carrier-protein] S-malonyltransferase [EC:2.3.1.39] (K00645)
* 3-oxoacyl-[acyl-carrier-protein] synthase III [EC:2.3.1.180] (K00648)
* glyceronephosphate O-acyltransferase [EC:2.3.1.42] (K00649)
* homoserine O-succinyltransferase/O-acetyltransferase [EC:2.3.1.46 2.3.1.31] (K00651)
* 8-amino-7-oxononanoate synthase [EC:2.3.1.47] (K00652)
* serine palmitoyltransferase [EC:2.3.1.50] (K00654)
* 1-acyl-sn-glycerol-3-phosphate acyltransferase [EC:2.3.1.51] (K00655)
* formate C-acetyltransferase [EC:2.3.1.54] (K00656)
* diamine N-acetyltransferase [EC:2.3.1.57] (K00657)
* 2-oxoglutarate dehydrogenase E2 component (dihydrolipoamide succinyltransferase) [EC:2.3.1.61] (K00658)
* bile acid-CoA:amino acid N-acyltransferase [EC:2.3.1.65 3.1.2.27 3.1.2.2] (K00659)
* chalcone synthase [EC:2.3.1.74] (K00660)
* alcohol O-acetyltransferase [EC:2.3.1.84] (K00664)
* fatty acid synthase, animal type [EC:2.3.1.85] (K00665)
* fatty acid synthase subunit alpha, fungi type [EC:2.3.1.86] (K00667)
* fatty acid synthase subunit beta, fungi type [EC:2.3.1.86] (K00668)
* arylalkylamine N-acetyltransferase [EC:2.3.1.87] (K00669)
* arginine N-succinyltransferase [EC:2.3.1.109] (K00673)
* 2,3,4,5-tetrahydropyridine-2,6-dicarboxylate N-succinyltransferase [EC:2.3.1.117] (K00674)
* glutathione S-transferase [EC:2.5.1.18] (K00799)
* acetyl-CoA hydrolase [EC:3.1.2.1] (K01067)
* acyl-coenzyme A thioesterase 1/2/4 [EC:3.1.2.2] (K01068)
* hydroxyacylglutathione hydrolase [EC:3.1.2.6] (K01069)
* palmitoyl-protein thioesterase [EC:3.1.2.22] (K01074)
* 4-hydroxybenzoyl-CoA thioesterase [EC:3.1.2.23] (K01075)
* multifunctional 2-oxoglutarate metabolism enzyme [EC:2.2.1.5 4.1.1.71 1.2.4.2 2.3.1.61] (K01616)
* malate synthase [EC:2.3.3.9] (K01638)
* hydroxymethylglutaryl-CoA synthase [EC:2.3.3.10] (K01641)
* citrate synthase [EC:2.3.3.1] (K01647)
* ATP citrate (pro-S)-lyase [EC:2.3.3.8] (K01648)
* 2-isopropylmalate synthase [EC:2.3.3.13] (K01649)
* homocitrate synthase [EC:2.3.3.14] (K01655)
* 2-methylcitrate synthase [EC:2.3.3.5] (K01659)
* lactoylglutathione lyase [EC:4.4.1.5] (K01759)
* acetyl-CoA synthetase [EC:6.2.1.1] (K01895)
* medium-chain acyl-CoA synthetase [EC:6.2.1.2] (K01896)
* long-chain-fatty-acid---CoA ligase [EC:6.2.1.3] (K01897)
* succinyl-CoA synthetase alpha subunit [EC:6.2.1.4 6.2.1.5] (K01899)
* succinyl-CoA synthetase beta subunit [EC:6.2.1.4 6.2.1.5] (K01900)
* succinyl-CoA synthetase alpha subunit [EC:6.2.1.5] (K01902)
* succinyl-CoA synthetase beta subunit [EC:6.2.1.5] (K01903)
* 4-coumarate--CoA ligase [EC:6.2.1.12] (K01904)
* acetate---CoA ligase (ADP-forming) subunit alpha [EC:6.2.1.13] (K01905)
* 6-carboxyhexanoate--CoA ligase [EC:6.2.1.14] (K01906)
* acetoacetyl-CoA synthetase [EC:6.2.1.16] (K01907)
* propionyl-CoA synthetase [EC:6.2.1.17] (K01908)
* o-succinylbenzoate---CoA ligase [EC:6.2.1.26] (K01911)
* phenylacetate-CoA ligase [EC:6.2.1.30] (K01912)
* acetate/butyrate---CoA ligase [EC:6.2.1.1 6.2.1.2] (K01913)
* carnitine-CoA ligase [EC:6.2.1.48] (K02182)
* homocitrate synthase NifV [EC:2.3.3.14] (K02594)
* acyl-CoA thioesterase [EC:3.1.2.-] (K02614)
* 3-oxo-5,6-didehydrosuberyl-CoA/3-oxoadipyl-CoA thiolase [EC:2.3.1.223 2.3.1.174] (K02615)
* long-chain-fatty-acyl-CoA reductase [EC:1.2.1.50] (K03400)
* pyruvate-ferredoxin/flavodoxin oxidoreductase [EC:1.2.7.1 1.2.8.1] (K03737)
* poly[(R)-3-hydroxyalkanoate] polymerase subunit PhaC [EC:2.3.1.304] (K03821)
* phosphinothricin acetyltransferase [EC:2.3.1.183] (K03823)
* L-phenylalanine/L-methionine N-acetyltransferase [EC:2.3.1.53 2.3.1.-] (K03825)
* acetyl CoA:N6-hydroxylysine acetyl transferase [EC:2.3.1.102] (K03896)
* phosphotransacetylase (K04020)
* aldehyde dehydrogenase (K04021)
* bifunctional UDP-N-acetylglucosamine pyrophosphorylase / glucosamine-1-phosphate N-acetyltransferase [EC:2.7.7.23 2.3.1.157] (K04042)
* acetaldehyde dehydrogenase / alcohol dehydrogenase [EC:1.2.1.10 1.1.1.1] (K04072)
* acetaldehyde dehydrogenase [EC:1.2.1.10] (K04073)
* prostaglandin-H2 D-isomerase / glutathione transferase [EC:5.3.99.2 2.5.1.18] (K04097)
* 4-hydroxybenzoate-CoA ligase [EC:6.2.1.27 6.2.1.25] (K04105)
* benzoate-CoA ligase [EC:6.2.1.25] (K04110)
* cyclohexanecarboxylate-CoA ligase [EC:6.2.1.-] (K04116)
* very-long-chain ceramide synthase [EC:2.3.1.297] (K04709)
* sphingoid base N-stearoyltransferase [EC:2.3.1.299] (K04710)
* glucosaminylphosphatidylinositol acyltransferase [EC:2.3.-.-] (K05283)
* minimal PKS ketosynthase (KS/KS alpha) [EC:2.3.1.- 2.3.1.260 2.3.1.235] (K05551)
* minimal PKS chain-length factor (CLF/KS beta) [EC:2.3.1.- 2.3.1.260 2.3.1.235] (K05552)
* minimal PKS acyl carrier protein (K05553)
* 3-hydroxyisobutyryl-CoA hydrolase [EC:3.1.2.4] (K05605)
* tetrahydrodipicolinate N-acetyltransferase [EC:2.3.1.89] (K05822)
* citrate (Re)-synthase [EC:2.3.3.3] (K05942)
* L-2,4-diaminobutyric acid acetyltransferase [EC:2.3.1.178] (K06718)
* cysteine-dependent pyridinium-3,5-bisthiocarboxylic acid mononucleotide synthase [EC:4.4.1.37 4.4.1.45] (K06864)
* acetyl-CoA acyltransferase 2 [EC:2.3.1.16] (K07508)
* acetyl-CoA acyltransferase [EC:2.3.1.16] (K07509)
* acetyl-CoA acyltransferase 1 [EC:2.3.1.16] (K07513)
* benzoylsuccinyl-CoA thiolase BbsA subunit [EC:2.3.1.310] (K07549)
* benzoylsuccinyl-CoA thiolase BbsB subunit [EC:2.3.1.310] (K07550)
* 3-oxoadipyl-CoA thiolase [EC:2.3.1.174] (K07823)
* chalcone reductase (K08243)
* 2-aminobenzoate-CoA ligase [EC:6.2.1.32] (K08295)
* malate-CoA ligase subunit alpha [EC:6.2.1.9] (K08692)
* solute carrier family 27 (fatty acid transporter), member 5 [EC:6.2.1.7] (K08748)
* sterol carrier protein 2 [EC:2.3.1.176] (K08764)
* carnitine O-palmitoyltransferase 1, liver isoform [EC:2.3.1.21] (K08765)
* carnitine O-palmitoyltransferase 2 [EC:2.3.1.21] (K08766)
* (R)-citramalate synthase [EC:2.3.3.21] (K09011)
* anthranilate-CoA ligase [EC:6.2.1.32] (K09460)
* 2-oxoisovalerate dehydrogenase E2 component (dihydrolipoyl transacylase) [EC:2.3.1.168] (K09699)
* cinnamoyl-CoA reductase [EC:1.2.1.44] (K09753)
* elongation of very long chain fatty acids protein 6 [EC:2.3.1.199] (K10203)
* elongation of very long chain fatty acids protein 2 [EC:2.3.1.199] (K10205)
* elongation of very long chain fatty acids protein 5 [EC:2.3.1.199] (K10244)
* fatty acid elongase 2 [EC:2.3.1.199] (K10245)
* fatty acid elongase 3 [EC:2.3.1.199] (K10246)
* elongation of very long chain fatty acids protein 1 [EC:2.3.1.199] (K10247)
* elongation of very long chain fatty acids protein 3 [EC:2.3.1.199] (K10248)
* elongation of very long chain fatty acids protein 4 [EC:2.3.1.199] (K10249)
* elongation of very long chain fatty acids protein 7 [EC:2.3.1.199] (K10250)
* acyl-CoA thioesterase I [EC:3.1.2.- 3.1.2.2 3.1.1.2 3.1.1.5] (K10804)
* acyl-CoA thioesterase II [EC:3.1.2.20] (K10805)
* acyl-CoA thioesterase [EC:3.1.2.-] (K10806)
* 6-deoxyerythronolide-B synthase EryAI [EC:2.3.1.94] (K10817)
* isopenicillin-N N-acyltransferase [EC:2.3.1.164] (K10852)
* methanogen homocitrate synthase [EC:2.3.3.14 2.3.3.-] (K10977)
* N-acetylglutamate synthase [EC:2.3.1.1] (K11067)
* diacylglycerol O-acyltransferase 1 [EC:2.3.1.20 2.3.1.75 2.3.1.76] (K11155)
* diacylglycerol O-acyltransferase 2-like protein 4 [EC:2.3.1.75 2.3.1.76] (K11156)
* diacylglycerol O-acyltransferase 2 [EC:2.3.1.20 2.3.1.75] (K11160)
* 2-oxoisovalerate dehydrogenase E1 component [EC:1.2.4.4] (K11381)
* fatty acid synthase, bacteria type [EC:2.3.1.-] (K11533)
* mycobacterial beta-ketoacyl-[acyl-carrier protein] synthase III [EC:2.3.1.301] (K11608)
* acyl-CoA thioesterase 8 [EC:3.1.2.27] (K11992)
* 1,4-dihydroxy-2-naphthoyl-CoA hydrolase [EC:3.1.2.28] (K12073)
* polyketide synthase 13 (K12437)
* trans-feruloyl-CoA synthase [EC:6.2.1.34] (K12508)
* puromycin N-acetyltransferase [EC:2.3.-.-] (K12632)
* acridone synthase [EC:2.3.1.159] (K12644)
* vinorine synthase [EC:2.3.1.160] (K12694)
* deacetylvindoline O-acetyltransferase [EC:2.3.1.107] (K12698)
* minovincinine 19-hydroxy-O-acetyltransferase (K12699)
* deacetylcephalosporin-C acetyltransferase [EC:2.3.1.175] (K12747)
* 2-phosphinomethylmalate synthase [EC:2.3.3.18] (K12910)
* taxadien-5alpha-ol O-acetyltransferase [EC:2.3.1.162] (K12923)
* 2alpha-hydroxytaxane 2-O-benzoyltransferase [EC:2.3.1.166] (K12925)
* 10-deacetylbaccatin III 10-O-acetyltransferase [EC:2.3.1.167] (K12926)
* anthocyanin 3-O-glucoside-6''-O-malonyltransferase [EC:2.3.1.171] (K12931)
* anthocyanidin 3-O-glucoside-3'',6''-O-dimalonyltransferase [EC:2.3.1.-] (K12932)
* anthocyanin 5-O-glucoside-6'''-O-malonyltransferase [EC:2.3.1.172] (K12934)
* anthocyanin 5-O-glucoside-4'''-O-malonyltransferase [EC:2.3.1.214] (K12935)
* anthocyanin 5-aromatic acyltransferase [EC:2.3.1.153] (K12936)
* UDP-2-acetamido-3-amino-2,3-dideoxy-glucuronate N-acetyltransferase [EC:2.3.1.201] (K13018)
* shikimate O-hydroxycinnamoyltransferase [EC:2.3.1.133] (K13065)
* pinosylvin synthase [EC:2.3.1.146] (K13231)
* stilbene synthase [EC:2.3.1.95] (K13232)
* phenylpropanoylacetyl-CoA synthase [EC:2.3.1.218] (K13233)
* curcumin synthase [EC:2.3.1.217] (K13234)
* isoflavone 7-O-glucoside-6''-O-malonyltransferase [EC:2.3.1.115] (K13264)
* glutathione S-transferase kappa 1 [EC:2.5.1.18] (K13299)
* salutaridinol 7-O-acetyltransferase [EC:2.3.1.150] (K13393)
* glycerol-3-phosphate O-acyltransferase 3/4 [EC:2.3.1.15] (K13506)
* glycerol-3-phosphate O-acyltransferase / dihydroxyacetone phosphate acyltransferase [EC:2.3.1.15 2.3.1.42] (K13507)
* glycerol-3-phosphate acyltransferase [EC:2.3.1.15 2.3.1.198] (K13508)
* lysophosphatidate acyltransferase [EC:2.3.1.51] (K13509)
* lysophosphatidylcholine acyltransferase / lyso-PAF acetyltransferase [EC:2.3.1.23 2.3.1.67] (K13510)
* monolysocardiolipin acyltransferase [EC:2.3.1.-] (K13511)
* lysophospholipid acyltransferase [EC:2.3.1.23 2.3.1.-] (K13512)
* lysocardiolipin and lysophospholipid acyltransferase [EC:2.3.1.- 2.3.1.51] (K13513)
* lysophosphatidylglycerol acyltransferase 1 [EC:2.3.1.-] (K13514)
* lysophospholipid acyltransferase 5 [EC:2.3.1.23 2.3.1.-] (K13515)
* lysophospholipid acyltransferase 7 [EC:2.3.1.-] (K13516)
* lysophospholipid acyltransferase 1/2 [EC:2.3.1.51 2.3.1.-] (K13517)
* lysophospholipid acyltransferase [EC:2.3.1.51 2.3.1.23 2.3.1.-] (K13519)
* lysophosphatidic acid acyltransferase / lysophosphatidylinositol acyltransferase [EC:2.3.1.51 2.3.1.-] (K13523)
* 13-hydroxylupinine O-tigloyltransferase [EC:2.3.1.93] (K13610)
* citronellyl-CoA synthetase [EC:6.2.1.-] (K13776)
* phosphate acetyltransferase [EC:2.3.1.8] (K13788)
* propionaldehyde dehydrogenase [EC:1.2.1.87] (K13922)
* phosphate propanoyltransferase [EC:2.3.1.222] (K13923)
* malonate decarboxylase epsilon subunit [EC:2.3.1.39] (K13935)
* malate-CoA ligase subunit beta [EC:6.2.1.9] (K14067)
* acetyl-CoA synthase [EC:2.3.1.169] (K14138)
* agmatine coumaroyltransferase [EC:2.3.1.64 2.3.1.-] (K14329)
* avermectin polyketide synthase AveA1 (K14371)
* 4-chlorobenzoate-CoA ligase [EC:6.2.1.33] (K14417)
* (3S)-malyl-CoA thioesterase [EC:3.1.2.30] (K14451)
* 2-acylglycerol O-acyltransferase 3 [EC:2.3.1.20 2.3.1.22] (K14456)
* 2-acylglycerol O-acyltransferase 2 [EC:2.3.1.22] (K14457)
* 2-acylglycerol O-acyltransferase 1 [EC:2.3.1.22] (K14458)
* 4-hydroxybutyrate---CoA ligase (AMP-forming) [EC:6.2.1.40] (K14466)
* 4-hydroxybutyrate---CoA ligase (AMP-forming) [EC:6.2.1.40] (K14467)
* malonyl-CoA reductase / 3-hydroxypropionate dehydrogenase (NADP+) [EC:1.2.1.75 1.1.1.298] (K14468)
* acrylyl-CoA reductase (NADPH) / 3-hydroxypropionyl-CoA dehydratase / 3-hydroxypropionyl-CoA synthetase [EC:1.3.1.84 4.2.1.116 6.2.1.36] (K14469)
* TAG lipase / steryl ester hydrolase / phospholipase A2 / LPA acyltransferase [EC:3.1.1.3 3.1.1.13 3.1.1.4 2.3.1.51] (K14674)
* argininosuccinate lyase / amino-acid N-acetyltransferase [EC:4.3.2.1 2.3.1.1] (K14681)
* amino-acid N-acetyltransferase [EC:2.3.1.1] (K14682)
* benzoylacetate-CoA ligase [EC:6.2.1.-] (K14747)
* o-succinylbenzoate---CoA ligase [EC:6.2.1.26] (K14760)
* long-chain-fatty-acid---CoA ligase [EC:6.2.1.3] (K15013)
* malonyl-CoA/succinyl-CoA reductase (NADPH) [EC:1.2.1.75 1.2.1.76] (K15017)
* 3-hydroxypropionyl-coenzyme A synthetase [EC:6.2.1.36] (K15018)
* 5-methyltetrahydrofolate corrinoid/iron sulfur protein methyltransferase [EC:2.1.1.258] (K15023)
* putative phosphotransacetylase [EC:2.3.1.8] (K15024)
* succinyl-CoA reductase [EC:1.2.1.76] (K15038)
* ATP-citrate lyase alpha-subunit [EC:2.3.3.8] (K15230)
* ATP-citrate lyase beta-subunit [EC:2.3.3.8] (K15231)
* citryl-CoA synthetase large subunit [EC:6.2.1.18] (K15232)
* citryl-CoA synthetase small subunit (K15233)
* noranthrone synthase [EC:2.3.1.221] (K15316)
* 6-methylsalicylic acid synthase [EC:2.3.1.165] (K15320)
* 3-ketoacyl-CoA synthase [EC:2.3.1.199] (K15397)
* omega-hydroxypalmitate O-feruloyl transferase [EC:2.3.1.188] (K15400)
* wax-ester synthase / diacylglycerol O-acyltransferase [EC:2.3.1.75 2.3.1.20] (K15406)
* phloroglucinol synthase [EC:2.3.1.253] (K15431)
* sulfoacetaldehyde dehydrogenase [EC:1.2.1.81] (K15515)
* glycine N-phenylacetyltransferase [EC:2.3.1.192] (K15517)
* naphthyl-2-oxomethyl-succinyl-CoA thiolase subunit [EC:2.3.1.-] (K15574)
* naphthyl-2-oxomethyl-succinyl-CoA thiolase subunit [EC:2.3.1.-] (K15575)
* methylthioalkylmalate synthase 1 [EC:2.3.3.17] (K15741)
* methylthioalkylmalate synthase 3 [EC:2.3.3.17] (K15742)
* 2-oxoadipate dehydrogenase E1 component [EC:1.2.4.-] (K15791)
* 2-(1,2-epoxy-1,2-dihydrophenyl)acetyl-CoA isomerase [EC:5.3.3.18] (K15866)
* UDP-4-amino-4,6-dideoxy-N-acetyl-beta-L-altrosamine N-acetyltransferase [EC:2.3.1.202] (K15896)
* UDP-N-acetylbacillosamine N-acetyltransferase [EC:2.3.1.203] (K15913)
* tylactone synthase 1 (K15988)
* narbonolide/10-deoxymethynolide synthase [EC:2.3.1.240 2.3.1.239] (K16000)
* narbonolide/10-deoxymethynolide synthase [EC:2.3.1.240 2.3.1.239] (K16001)
* narbonolide/10-deoxymethynolide synthase [EC:2.3.1.240 2.3.1.239] (K16002)
* narbonolide synthase [EC:2.3.1.240] (K16003)
* 8,8a-deoxyoleandolide synthase 1 (K16007)
* acetyltransferase (K16023)
* 3-O-acyltransferase (K16036)
* acyl-coenzyme A thioesterase THEM4 [EC:3.1.2.2] (K16339)
* 3,5-dihydroxyphenylacetyl-CoA synthase [EC:2.3.1.246] (K16424)
* isomerase DpgB (K16425)
* dehydration protein DpgD (K16426)
* (3,5-dihydroxyphenyl)acetyl-CoA 1,2-dioxygenase [EC:1.13.11.80] (K16427)
* dTDP-4-amino-4,6-dideoxy-D-galactose acyltransferase [EC:2.3.1.210] (K16704)
* 2-furoate---CoA ligase [EC:6.2.1.31] (K16876)
* 2-oxoglutaroyl-CoA hydrolase (K16880)
* coniferyl alcohol acyltransferase [EC:2.3.1.-] (K17054)
* curcumin/demethoxycurcumin synthase [EC:2.3.1.217 2.3.1.219] (K17211)
* bisdemethoxycurcumin synthase [EC:2.3.1.211] (K17212)
* acyl-coenzyme A thioesterase 7 [EC:3.1.2.2] (K17360)
* benzylmalate synthase [EC:2.3.3.-] (K17748)
* GDP-perosamine N-acetyltransferase [EC:2.3.1.227] (K17939)
* anthranilate-CoA ligase [EC:6.2.1.32] (K18000)
* 2-heptyl-4(1H)-quinolone synthase subunit PqsB [EC:2.3.1.230] (K18001)
* 2-heptyl-4(1H)-quinolone synthase subunit PqsC [EC:2.3.1.230] (K18002)
* succinate-semialdehyde dehydrogenase [EC:1.2.1.76] (K18119)
* aspartate N-acetyltransferase [EC:2.3.1.17] (K18309)
* carboxymethylproline synthase [EC:2.3.1.226] (K18317)
* phenylglyoxylate dehydrogenase alpha subunit [EC:1.2.1.58] (K18355)
* phenylglyoxylate dehydrogenase beta subunit [EC:1.2.1.58] (K18356)
* phenylglyoxylate dehydrogenase gamma subunit [EC:1.2.1.58] (K18357)
* phenylglyoxylate dehydrogenase delta subunit [EC:1.2.1.58] (K18358)
* phenylglyoxylate dehydrogenase epsilon subunit [EC:1.2.1.58] (K18359)
* phenylacetyl-CoA:acceptor oxidoreductase accessory protein (K18360)
* phenylacetyl-CoA:acceptor oxidoreductase [EC:1.17.5.1 3.1.2.25] (K18361)
* phenylacetyl-CoA:acceptor oxidoreductase 27-kDa subunit (K18362)
* phenylacetyl-CoA:acceptor oxidoreductase 26-kDa subunit (K18363)
* acetaldehyde/propanal dehydrogenase [EC:1.2.1.10 1.2.1.87] (K18366)
* acetoacetyl-[acyl-carrier protein] synthase [EC:2.3.1.180] (K18473)
* N-acetyltransferase [EC:2.3.1.-] (K18566)
* carboxymethylproline synthase [EC:2.3.1.226] (K18583)
* 4-hydroxybutyrate---CoA ligase (ADP-forming) [EC:6.2.1.56] (K18593)
* 3-hydroxypropionyl-CoA synthetase (ADP-forming) [EC:6.2.1.-] (K18594)
* malonyl-CoA/methylmalonyl-CoA synthetase [EC:6.2.1.76 6.2.1.-] (K18660)
* malonyl-CoA/methylmalonyl-CoA synthetase [EC:6.2.1.76 6.2.1.-] (K18661)
* HIP---CoA ligase [EC:6.2.1.41] (K18687)
* 3-oxocholest-4-en-26-oate---CoA ligase [EC:6.2.1.42] (K18688)
* diacylglycerol O-acyltransferase / trehalose O-mycolyltransferase / mycolyltransferase Ag85 [EC:2.3.1.20 2.3.1.122 2.3.1.-] (K18851)
* D-amino-acid N-acetyltransferase [EC:2.3.1.36] (K18852)
* acetyl-CoA:lysine N6-acetyltransferase [EC:2.3.1.306] (K18854)
* (Z)-3-hexen-1-ol acetyltransferase [EC:2.3.1.195] (K18858)
* 4-hydroxybutyrate---CoA ligase (AMP-forming) [EC:6.2.1.40] (K18861)
* lysophosphatidiate acyltransferase [EC:2.3.1.51] (K19007)
* putative acetyltransferase [EC:2.3.1.-] (K19107)
* acetyltransferase [EC:2.3.1.-] (K19113)
* fumigaclavine B O-acetyltransferase [EC:2.3.1.205] (K19184)
* 1,4-dihydroxy-2-naphthoyl-CoA hydrolase [EC:3.1.2.28] (K19222)
* bifunctional (S)-malyl-CoA lyase/thioesterase [EC:4.1.3.24 3.1.2.30] (K19282)
* carnitine O-palmitoyltransferase 1, muscle isoform [EC:2.3.1.21] (K19523)
* carnitine O-palmitoyltransferase 1, brain isoform [EC:2.3.1.21] (K19524)
* 1,3,6,8-tetrahydroxynaphthalene synthase [EC:2.3.1.233] (K19580)
* serine/homoserine O-acetyltransferase [EC:2.3.1.30 2.3.1.31] (K19726)
* 3-(methylthio)propionyl---CoA ligase [EC:6.2.1.44] (K20034)
* (methylthio)acryloyl-CoA hydratase [EC:4.2.1.155] (K20036)
* neocarzinostatin naphthoate synthase [EC:2.3.1.237] (K20422)
* 2-hydroxy-7-methoxy-5-methyl-1-naphthoate---CoA ligase [EC:6.2.1.43] (K20423)
* 3-hydroxybenzoate/4-hydroxybenzoate---CoA ligase [EC:6.2.1.37 6.2.1.27] (K20458)
* 3,5,7-trioxododecanoyl-CoA synthase [EC:2.3.1.206] (K20503)
* olivetolic acid cyclase [EC:4.4.1.26] (K20508)
* dTDP-3-amino-3,6-dideoxy-alpha-D-galactopyranose 3-N-acetyltransferase [EC:2.3.1.197] (K20681)
* N-acetyltransferase 8 [EC:2.3.1.80 2.3.1.-] (K20838)
* lovastatin nonaketide synthase [EC:2.3.1.161] (K20981)
* lovastatin enoyl reductase [EC:2.3.1.161] (K20982)
* CoA ligase [EC:6.2.1.-] (K21191)
* acyl-CoA synthetase (K21225)
* dTDP-4-amino-4,6-dideoxy-D-glucose acyltransferase [EC:2.3.1.209] (K21379)
* anthocyanidin 3-O-glucoside 6''-O-acyltransferase [EC:2.3.1.215] (K21383)
* rosmarinate synthase [EC:2.3.1.140] (K21425)
* pyruvate dehydrogenase (NADP+) [EC:1.2.1.51] (K21682)
* 2-phosphonomethylmalate synthase [EC:2.3.3.19] (K21934)
* oxalate---CoA ligase [EC:6.2.1.8] (K22133)
* acetate---CoA ligase (ADP-forming) subunit beta [EC:6.2.1.13] (K22224)
* phosphatidylinositol dimannoside acyltransferase [EC:2.3.1.265] (K22311)
* acyl-CoA:acyl-CoA alkyltransferase [EC:2.3.3.20] (K22317)
* aralkylamine N-acetyltransferase [EC:2.3.1.87] (K22450)
* N-acetylglutamate synthase [EC:2.3.1.1] (K22476)
* N-acetylglutamate synthase [EC:2.3.1.1] (K22477)
* bifunctional N-acetylglutamate synthase/kinase [EC:2.3.1.1 2.7.2.8] (K22478)
* acyl-coenzyme A thioesterase THEM5 [EC:3.1.2.2] (K22554)
* ethanol O-acetyltransferase [EC:2.3.1.268] (K22586)
* 2-O-sulfo trehalose long-chain-acyltransferase [EC:2.3.1.288] (K22795)
* diglucosylglycerate octanoyltransferase [EC:2.3.1.273] (K22797)
* 1-acylglycerol-3-phosphate O-acyltransferase [EC:2.3.1.51] (K22831)
* L-glutamate-5-semialdehyde N-acetyltransferase [EC:2.3.1.271] (K22842)
* diacylglycerol O-acyltransferase 2, plant [EC:2.3.1.20] (K22848)
* diacylglycerol O-acyltransferase 3, plant [EC:2.3.1.20] (K22849)
* poly[(R)-3-hydroxyalkanoate] polymerase subunit PhaE (K22881)
* UDP-N-acetylglucosamine diphosphorylase / glucose-1-phosphate thymidylyltransferase / UDP-N-acetylgalactosamine diphosphorylase / glucosamine-1-phosphate N-acetyltransferase / galactosamine-1-phosphate N-acetyltransferase [EC:2.7.7.23 2.7.7.24 2.7.7.83 2.3.1.157 2.3.1.276] (K23144)
* mycolipenoyl-CoA---2-(long-chain-fatty acyl)-trehalose mycolipenoyltransferase / long-chain-acyl-CoA---trehalose acyltransferase [EC:2.3.1.278 2.3.1.279] (K23156)
* serine O-acetyltransferase [EC:2.3.1.30] (K23304)
* sphingoid base N-palmitoyltransferase [EC:2.3.1.291] (K23727)
* octanoyl-CoA:protein transferase [EC:2.3.1.-] (K23750)
* medium-chain acyl-CoA ligase / lipoate-activating enzyme [EC:6.2.1.2] (K23756)
* glutathione S-transferase P [EC:2.5.1.18] (K23790)
* acetate---CoA ligase (ADP-forming) [EC:6.2.1.13] (K24012)
* dTDP-D-Quip3N acetylase [EC:2.3.1.-] (K24251)
* tylactone synthase 2 (K24555)
* tylactone synthase 3 (K24556)
* tylactone synthase 4 (K24557)
* tylactone synthase 5 (K24558)
* 6-deoxyerythronolide B synthase EryAII [EC:2.3.1.94] (K24563)
* 6-deoxyerythronolide B synthase EryAIII [EC:2.3.1.94] (K24564)
* 8,8a-deoxyoleandolide synthase 2 (K24565)
* 8,8a-deoxyoleandolide synthase 3 (K24566)
* avermectin polyketide synthase AveA2 (K24567)
* avermectin polyketide synthase AveA3 (K24568)
* avermectin polyketide synthase AveA4 (K24569)
* very-long-chain ceramide synthase [EC:2.3.1.297] (K24621)
* very-long-chain ceramide synthase / ultra-long-chain ceramide synthase [EC:2.3.1.297 2.3.1.298] (K24622)
* 4-hydroxybutyrate---CoA ligase (AMP-forming) [EC:6.2.1.40] (K25774)
* diacylglycerol/phytol O-acyltransferase [EC:2.3.1.20 2.3.1.314] (K27538)
* diacylglycerol/phytol O-acyltransferase [EC:2.3.1.20 2.3.1.314] (K27539)
* 2-methylcitrate synthase [EC:2.3.3.5] (K27797)
* taxoid C-13 O-(3-amino-3-phenylpropanoyl)transferase [EC:2.3.1.320] (K27849)
* 3'-N-debenzoyltaxol N-benzoyltransferase [EC:2.3.1.321] (K27850)
* fatty acyl-CoA reductase [EC:1.2.1.-] (K28140)
* long-chain-fatty-acid---CoA ligase [EC:6.2.1.3] (K28161)
* glucosamine-1-phosphate N-acetyltransferase [EC:2.3.1.157] (K28192)
* very-long-chain ceramide synthase [EC:2.3.1.297] (K28194)
* ceramide synthase [EC:2.3.1.291] (K28195)
* acyl-coenzyme A thioesterase MBLAC2 [EC:3.1.2.2] (K28199)
* cocaine synthase [EC:2.3.1.334] (K28301)
* sulfoacetaldehyde dehydrogenase [EC:1.2.1.-] (K28647)
* pyruvate synthase (flavodoxin) subunit A [EC:1.2.8.1] (K28726)
* pyruvate synthase (flavodoxin) subunit B [EC:1.2.8.1] (K28727)
* pyruvate synthase (flavodoxin) subunit C [EC:1.2.8.1] (K28728)
* pyruvate synthase (flavodoxin) subunit D [EC:1.2.8.1] (K28729)
* piperidine N-piperoyltransferase [EC:2.3.1.145] (K28805)
* DGAT1/2-independent enzyme synthesizing storage lipids [EC:2.3.1.- 2.3.1.20 2.3.1.22] (K29025)
